Glycan: (Gal)4 (GlcNAc)6 (LFuc)1 (Man)3 (Neu5Ac)2 (Asn)1
KEGG glycan G04325

Properties:
Mass: 3082.8 (Asn)
Composition: (Gal)4 (GlcNAc)6 (LFuc)1 (Man)3 (Neu5Ac)2 (Asn)1

Cross-references:
CCSD
GlyTouCan: G40194MN
JCGGDB: JCGG-STR029347
